Relations of Homo sapiens CCDC200 in Comparative Toxicogenomics Database, through Pathway Commons
Gene-to-gene relations here were derived automatically, often by joining two papers through a shared chemical. They need not mean that one gene acts on the other.

CCDC200 has its expression controlled by PSME4 [PMID 32368861].
CCDC200 is affected by N,N-diethyl-m-toluamide [PMID 28991164]; acrylamide [PMID 32763439]; dicrotophos [PMID 28302478]; fipronil [PMID 28991164]; oligomycin [PMID 32368861].